MNXR179528: RXN-8332

Reaction: 2 cis-caffeic acid (MNXM1370995) + O2 (MNXM735438) = 2 (2Z)-3-(3,4-dioxocyclohexa-1,5-dien-1-yl)prop-2-enoate (MNXM165282)
Not balanced or not checked.

The same reaction in each source database:
- ModelSEED rxn30952 (RXN-8332; reac_1069): O2 + 2 (2Z)-3-(3,4-dihydroxyphenyl)prop-2-enoic acid = 2 3-(2-propenoic acid)-o-benzoquinone
